Relations of Homo sapiens MIR4449 in Comparative Toxicogenomics Database, through Pathway Commons

MIR4449 is affected by Licochalcone B [PMID 33647349]; chromium(6+) [PMID 35101437].